Organism: Homo sapiens

Regulation collected from pathway and interaction resources:
- Binding partners, no direction known: NAP1L2 [HINT, HuRI, IntAct; PMID 33961781, 32296183]

Intercellular roles and location: intracellular

Target: NAP1L3
Identifier: Q99457
Protein name: Nucleosome assembly protein 1-like 3